Sulfolipid-1 biosynthesis in Mycobacterium bovis (strain ATCC BAA-935 / AF2122/97)

Class: Glycolipid metabolism

Member: Phthioceranic/hydroxyphthioceranic acid synthase, gene pks2 (BQ2027_MB3855C), UniProt Q7TVK8, EC 2.3.1.287
  hexadecanoyl-[(hydroxy)phthioceranic acid synthase] + 7 (S)-methylmalonyl-CoA + 14 NADPH + 21 H(+) = C37-phthioceranyl-[(hydroxy)phthioceranic acid synthase] + 7 CO2 + 14 NADP(+) + 7 CoA + 7 H2O [RHEA:58908]
  hexadecanoyl-[(hydroxy)phthioceranic acid synthase] + 8 (S)-methylmalonyl-CoA + 16 NADPH + 24 H(+) = C40-phthioceranyl-[(hydroxy)phthioceranic acid synthase] + 8 CO2 + 16 NADP(+) + 8 CoA + 8 H2O [RHEA:58904]
  Cofactors: pantetheine 4'-phosphate
  Function: Involved in sulfolipid-1 biosynthesis. Catalyzes the synthesis of the hepta- and octamethyl phthioceranic and hydroxyphthioceranic acids, the methyl-branched acyl constituents of sulfolipids.
  Evidence for the pathway: by similarity
